Curated model of A. baumannii AYE (BioModels MODEL2406250010): Reactions with no subsystem (part 1 of 2)
Organism: Acinetobacter baumannii AYE
883 reactions.

1. R030
   RL5P <-> X5P  (cell)

2. R032
   R5P + X5P <-> G3P + S7P  (cell)

3. R007
   FDP <-> DHAP + G3P  (cell)

4. R008
   DHAP <-> G3P  (cell)

5. R009
   G3P + NAD + PI <-> NADH + a_13PDG  (cell)

6. R010
   ADP + a_13PDG <-> ATP + a_3PG  (cell)

7. R011
   a_3PG <-> a_2PG  (cell)

8. R012
   a_2PG <-> PEP  (cell)

9. R062
   PEP + UDPNAG -> PI + UDPNAGEP  (cell)

10. R063
   NADPH + UDPNAGEP -> NADP + UDPNAM  (cell)

11. R612
   ALA + ATP + UDPNAM -> ADP + PI + UDPNAMA  (cell)

12. R613
   ATP + DGLU + UDPNAMA -> ADP + PI + UDPNAMAG  (cell)

13. R614
   ATP + MDAPIM + UDPNAMAG -> ADP + PI + UDPMNLADGMD  (cell)

14. R615
   ALAALA + ATP + UDPMNLADGMD -> ADP + PI + UDPMNLADGMDDADA  (cell)

15. R616
   UDCP + UDPMNLADGMDDADA -> UMP + UPPMNLADGMDDADA  (cell)

16. R316
   PRPP + URA <-> PPi + UMP  (cell)

17. R324
   UMP -> PI + URI  (cell)

18. R331
   ATP + UMP <-> ADP + UDP  (cell)

19. R617
   UDPNAG + UPPMNLADGMDDADA -> UDP + UPPMN_GN_LADGMDDADA  (cell)

20. R618
   ATP + NH3 + UPPMN_GN_LADGMDDADA -> ADP + PI + UPPMN_GN_LADGNMDDADA  (cell)

21. R619
   5 GLY + UPPMN_GN_LADGNMDDADA -> UPPMN_GN_LADGNMD_G_5DADA  (cell)

22. R620
   UPPMN_GN_LADGNMD_G_5DADA -> PPEPTIDO + UDCPP  (cell)

23. R621
   DALA + PPEPTIDO -> 0.9208 PEPTIDO  (cell)

24. R761
   46 ATP + 0.03 CAV + 0.03 DNA + 0.038 EXOPOLYS + 0.02 Lipid + 0.005 LPS + 0.027 PEPTIDO + 0.04 PHOSPHOLIPID + 0.6 Protein + 0.19 RNA -> 46 ADP + 46 PI  (cell)

25. R622
   UDCPP -> PI + UDCP  (cell)

26. R078
   CO2 + PEP -> OA + PI  (cell)

27. R019
   ACCOA + OA -> CIT + COA  (cell)

28. R020
   CIT <-> ICIT  (cell)

29. R021
   ICIT + NADP -> AKG + CO2 + NADPH  (cell)

30. R022
   AKG + LIPO -> CO2 + SDLIPO  (cell)

31. R023
   COA + SDLIPO -> DLIPO + SUCCOA  (cell)

32. R014
   DLIPO + NAD -> LIPO + NADH  (cell)

33. R088
   LIPO + a_2_HE_TPP <-> ADLIPO + THMPP  (cell)

34. R013
   ADLIPO + COA -> ACCOA + DLIPO  (cell)

35. R015
   AC + ATP + COA <-> ACCOA + AMP + PPi  (cell)

36. R057
   ACCOA + GA1P -> COA + NAGA1P  (cell)

37. R058
   NAGA1P + UTP <-> PPi + UDPNAG  (cell)

38. R059
   UDPNAG <-> NADMA + UDP  (cell)

39. R060
   UDPNAG <-> UDPNADMA  (cell)

40. R061
   2 NAD + UDPNADMA -> 2 NADH + UDPNADMAU  (cell)

41. R066
   UDPNAG <-> UDPAGLACA  (cell)

42. R758
   0.037 C120ACP + 0.079 C120OH + 0.071 C140OH + 0.014 C160ACP + 0.009 C180ACP + 0.008 C181ACP + 0.018 DTDPRMNS + 0.182 KDO + 0.255 UDPAGLACA + 0.656 UDPGAL + 0.365 UDPNAG + 0.821 bDGLC -> 0.068 ACP + 0.018 DTDP + LPS + 1.276 UDP  (cell)

43. R163
   ACP + MALCOA -> COA + MALACP  (cell)

44. R166
   3 MALACP + 6 NADPH + PPAACP -> 3 ACP + C090ACP + 3 CO2 + 6 NADP  (cell)

45. R164
   ACCOA + ACP -> ACACP + COA  (cell)

46. R167
   ACACP + 4 MALACP + 8 NADPH -> 4 ACP + C100ACP + 4 CO2 + 8 NADP  (cell)

47. R165
   ACP + PPACOA -> COA + PPAACP  (cell)

48. R168
   4 MALACP + 8 NADPH + PPAACP -> 4 ACP + C110ACP + 4 CO2 + 8 NADP  (cell)

49. R193
   C120ACP + O2 + RRBRDX <-> ACP + C120OH + ORBRDX  (cell)

50. R194
   C120ACP + FADH2 + O2 <-> ACP + C120OH + FAD  (cell)

51. R195
   C140ACP + O2 + RRBRDX <-> ACP + C140OH + ORBRDX  (cell)

52. R196
   C140ACP + FADH2 + O2 <-> ACP + C140OH + FAD  (cell)

53. R198
   O2 + RH + RRBRDX <-> CH3OR + ORBRDX  (cell)

54. R197
   CH3OR + NAD <-> NADH + RCHO  (cell)

55. R201
   NAD + RCHO <-> 0.015 C100 + 0.048 C120 + 0.041 C120OH + 0.003 C140 + 0.003 C150 + 0.281 C160 + 0.192 C161 + 0.017 C170 + 0.016 C171 + 0.008 C180 + 0.375 C181 + NADH  (cell)

56. R183
   ATP + C100 + 5 COA + 4 FAD + 4 NAD -> 5 ACCOA + AMP + 4 FADH2 + 4 NADH + PPi  (cell)

57. R074
   ACCOA + PI <-> ACETYLP + COA  (cell)

58. R077
   ACETYLP + ADP <-> AC + ATP  (cell)

59. R076
   AC + ATP <-> AAD + PPi  (cell)

60. R075
   AAD + COA <-> ACCOA + AMP  (cell)

61. R081
   ACCOA + GLX -> COA + MAL  (cell)

62. R028
   FUM <-> MAL  (cell)

63. R029
   MAL + NAD <-> NADH + OA  (cell)

64. R091
   GTP + OA <-> CO2 + GDP + PEP  (cell)

65. R092
   ITP + OA <-> CO2 + IDP + PEP  (cell)

66. R268
   ATP + IDP <-> ADP + ITP  (cell)

67. R295
   ITP -> IMP + PPi  (cell)

68. R254
   PRFICA <-> IMP  (cell)

69. R255
   ASP + GTP + IMP -> ASUC + GDP + PI  (cell)

70. R256
   ASUC <-> AMP + FUM  (cell)

71. R026
   FUM + MKH2 -> MK + SUCC  (cell)

72. R136
   MK + NADH -> MKH2 + NAD  (cell)

73. R223
   DHAP + MKH2 <-> GL3P + MK  (cell)

74. R218
   ACCOA + GL3P -> AGL3P + COA  (cell)

75. R227
   AGL3P + 0.015 C100ACP + 0.048 C120ACP + 0.041 C120OH + 0.003 C140ACP + 0.003 C150ACP + 0.281 C160ACP + 0.192 C161ACP + 0.017 C170ACP + 0.016 C171ACP + 0.008 C180ACP + 0.375 C181ACP -> 0.958 ACP + PA  (cell)

76. R231
   CTP + PA <-> CDPDG + PPi  (cell)

77. R232
   CDPDG + SER <-> CMP + PS  (cell)

78. R233
   PS -> 0.015 C100 + 0.048 C120 + 0.041 C120OH + 0.003 C140 + 0.003 C150 + 0.281 C160 + 0.192 C161 + 0.017 C170 + 0.016 C171 + 0.008 C180 + 0.375 C181 + a_2AG3PS  (cell)

79. R184
   ATP + C120 + 6 COA + 5 FAD + 5 NAD -> 6 ACCOA + AMP + 5 FADH2 + 5 NADH + PPi  (cell)

80. R082
   2 ACCOA -> AACCOA + COA  (cell)

81. R118
   NAD + a_3HBCOA <-> AACCOA + NADH  (cell)

82. R127
   NADP + a_3HBCOA <-> AACCOA + NADPH  (cell)

83. R133
   AAC + SUCCOA <-> AACCOA + SUCC  (cell)

84. R024
   ADP + PI + SUCCOA <-> ATP + COA + SUCC  (cell)

85. R025
   FAD + SUCC -> FADH2 + FUM  (cell)

86. R027
   DMKH2 + FUM -> DMK + SUCC  (cell)

87. R137
   DMK + NADH -> DMKH2 + NAD  (cell)

88. R224
   DHAP + DMKH2 <-> DMK + GL3P  (cell)

89. R750
   DMK + SAM -> MKH2 + SAH  (cell)

90. R302
   DOROA + MK <-> MKH2 + OROA  (cell)

91. R301
   DOROA + UQ <-> OROA + UQH2  (cell)

92. R303
   OROA + PRPP <-> OMP + PPi  (cell)

93. R304
   OMP -> CO2 + UMP  (cell)

94. R139
   0.5 O2 + UQH2 -> 2 Hxt + UQ  (cell)

95. R141
   ADP + 4 Hxt + PI <-> ATP  (cell)

96. R766
   Hxt -> GLUC  (cell)

97. R038
   ATP + GLUC -> ADP + D6PGC  (cell)

98. R039
   D6PGC -> KDPG  (cell)

99. R037
   KDPG -> G3P + PYR  (cell)

100. R033
   E4P + X5P <-> F6P + G3P  (cell)

101. R003
   G6P <-> F6P  (cell)

102. R004
   bDG6P <-> F6P  (cell)

103. R034
   G3P + S7P <-> E4P + F6P  (cell)

104. R523
   E4P + PEP -> PI + a_3DDAH7P  (cell)

105. R524
   a_3DDAH7P -> DQT + PI  (cell)

106. R525
   DQT <-> DHSK  (cell)

107. R526
   DHSK + NADPH -> NADP + SME  (cell)

108. R527
   ATP + SME -> ADP + SME3P  (cell)

109. R528
   PEP + SME3P -> PI + a_3PSME  (cell)

110. R529
   a_3PSME -> CHOR + PI  (cell)

111. R530
   CHOR + GLN -> AN + GLU + PYR  (cell)

112. R149
   AN + NADH + O2 <-> Catechol + CO2 + NAD + NH3  (cell)

113. R150
   AN + NADPH + O2 <-> Catechol + CO2 + NADP + NH3  (cell)

114. R520
   KYN <-> ALA + AN  (cell)

115. R345
   ALA + ATP + TRNAALA <-> ALATRNA + AMP + PPi  (cell)

116. R410
   ALA + MMSA <-> AIBUT + PYR  (cell)

117. R072
   ATP + PYR -> AMP + PEP + PI  (cell)

118. R609
   A5P + PEP -> KDOP + PI  (cell)

119. R610
   KDOP -> KDO + PI  (cell)

120. R611
   CTP + KDO -> CMPKDO + PPi  (cell)

121. R605
   CMPKDO + LIPIV -> CMP + KDOLIPIV  (cell)

122. R606
   CMPKDO + KDOLIPIV -> CMP + K2LIPIV  (cell)

123. R764
   PEP -> F1P + PYR  (cell)

124. R042
   ATP + F1P -> ADP + FDP  (cell)

125. R006
   FDP -> F6P + PI  (cell)

126. R044
   MAN6P <-> F6P  (cell)

127. R055
   F6P + GLN -> GA6P + GLU  (cell)

128. R056
   GA6P <-> GA1P  (cell)

129. R124
   AKG + GABA <-> GLU + SUCCSA  (cell)

130. R151
   2 GLU + NADP <-> AKG + GLN + NADPH  (cell)

131. R152
   2 GLU + NAD <-> AKG + GLN + NADH  (cell)

132. R153
   GLU + NAD <-> AKG + NADH + NH3  (cell)

133. R154
   GLU + NADP <-> AKG + NADPH + NH3  (cell)

134. R337
   AKG + GLN + NADPH -> 2 GLU + NADP  (cell)

135. R336
   ATP + GLU + NH3 -> ADP + GLN + PI  (cell)

136. R245
   GLN + PRPP -> GLU + PPi + PRAM  (cell)

137. R339
   ATP + GLU + TRNAGLU -> AMP + GLUTRNAGLU + PPi  (cell)

138. R342
   ADP + GLU + GTRNA + PI <-> ATP + GLN + GLUTRNAGLN  (cell)

139. R248
   ATP + FGAR + GLN -> ADP + FGAM + GLU + PI  (cell)

140. R249
   ATP + FGAM -> ADP + AIR + PI  (cell)

141. R250
   AIR + ATP + CO2 -> ADP + CAIR + PI  (cell)

142. R251
   ASP + ATP + CAIR <-> ADP + PI + SAICAR  (cell)

143. R252
   SAICAR <-> AICAR + FUM  (cell)

144. R253
   AICAR + FTHF <-> PRFICA + THF  (cell)

145. R361
   SER + THF <-> GLY + METTHF  (cell)

146. R246
   ATP + GLY + PRAM <-> ADP + GAR + PI  (cell)

147. R247
   FTHF + GAR -> FGAR + THF  (cell)

148. R375
   HCYS + MTHF <-> MET + THF  (cell)

149. R377
   ATP + MET + TRNAMET -> AMP + METTRNA + PPi  (cell)

150. R378
   FTHF + METTRNA -> FMETTRNA + THF  (cell)

151. R517
   AEIOH + MTHF <-> MOT + THF  (cell)

152. R703
   ATP + GLU + THF <-> ADP + PI + THFG  (cell)

153. R713
   FTHF <-> Formate + THF  (cell)

154. R094
   Formate + NAD -> CO2 + NADH  (cell)

155. R108
   COA + OBUT <-> Formate + PPACOA  (cell)

156. R105
   COA + PPA <-> AMP + PPACOA  (cell)

157. R107
   PI + PPACOA <-> COA + PROPIONYLP  (cell)

158. R106
   ATP + PROPANOATE <-> ADP + PROPIONYLP  (cell)

159. R110
   COA + a_2MCIT <-> OA + PPACOA  (cell)

160. R343
   GLU + OA <-> AKG + ASP  (cell)

161. R392
   AKG + CYSTEATE <-> GLU + a_3SPYR  (cell)

162. R351
   ADP + ASNTRNAASN + GLU + PI <-> ASPTRNAASN + ATP + GLN  (cell)

163. R258
   ATP + GLN + XMP -> AMP + GLU + GMP + PPi  (cell)

164. R359
   GLU + PHP -> AKG + a_3PSER  (cell)

165. R393
   AKG + a_3SLALA -> GLU + a_3SFPYR  (cell)

166. R368
   ASPSA + GLU -> AKG + a_24DAB  (cell)

167. R411
   AKG + ILE <-> GLU + a_3MOP  (cell)

168. R394
   GLU + MPYR -> AKG + CYS  (cell)

169. R412
   AKG + LEU <-> GLU + a_4MOP  (cell)

170. R415
   GLU + OIVAL <-> AKG + VAL  (cell)

171. R419
   GLU + a_3MOP <-> AKG + ILE  (cell)

172. R424
   GLU + a_4MOP <-> AKG + LEU  (cell)

173. R457
   AKG + E4HGLU -> GLU + HYDROXYAKG  (cell)

174. R432
   GLU + SAOPIM -> AKG + SDAPIM  (cell)

175. R460
   AKG + SORN -> GLU + N2SUCCGLU5SA  (cell)

176. R471
   GLU + IMACP -> AKG + HISOLP  (cell)

177. R484
   AKG + TYR <-> GLU + a_4HPP  (cell)

178. R496
   AKG + TYR <-> GLU + a_4HPP  (cell)

179. R501
   AKG + PHE <-> GLU + PHPYR  (cell)

180. R542
   GLU + a_4HPP -> AKG + TYR  (cell)

181. R571
   AKG + bALA <-> GLU + OPP  (cell)

182. R548
   ATP + GLU -> ADP + GLUP  (cell)

183. R549
   GLUP + NADPH -> GLUGSAL + NADP + PI  (cell)

184. R449
   GLUGSAL + NAD -> GLU + NADH  (cell)

185. R553
   ACCOA + GLU -> COA + NAGLU  (cell)

186. R554
   ATP + NAGLU -> ADP + NAGLUP  (cell)

187. R555
   NADPH + NAGLUP -> NADP + NAGLUS + PI  (cell)

188. R556
   GLU + NAGLUS -> AKG + NAORN  (cell)

189. R573
   AKG + O2 + TR -> AAA + CO2 + H2SO3 + SUCC  (cell)

190. R159
   H2SO3 + 3 NADPH -> H2S + 3 NADP  (cell)

191. R383
   H2S + OSLHSER <-> HCYS + SUCC  (cell)

192. R376
   HCYS + a_5MTGLU -> MET + TGLU  (cell)

193. R379
   ATP + MET -> PI + PPi + SAM  (cell)

194. R753
   0.488 ALA + 0.281 ARG + 0.229 ASN + 0.229 ASP + 40 ATP + 0.087 CYS + 0.25 GLN + 0.25 GLU + 0.582 GLY + 0.09 HIS + 0.276 ILE + 0.428 LEU + 0.326 LYS + 0.146 MET + 0.176 PHE + 0.21 PRO + 0.205 SER + 0.241 THR + 0.054 TRP + 0.131 TYR + 0.402 VAL -> 40 ADP + 40 PI + Protein  (cell)

195. R843
   Hxt + MET <->  (cell)

196. R384
   H2S + OAHSER <-> AC + HCYS  (cell)

197. R087
   ACAL + NADP <-> AC + NADPH  (cell)

198. R385
   HO3S2 + OAHSER + RTHIO <-> AC + H2SO3 + HCYS + OTHIO  (cell)

199. R774
   AC <-> Hxt  (cell)

200. R775
   Hxt -> AKG  (cell)

201. R644
   GLU + OHB <-> AKG + PHT  (cell)

202. R745
   AKG + ICHOR -> CO2 + PYR + SHCHC  (cell)

203. R073
   NADH + PYR <-> LAC + NAD  (cell)

204. R079
   MAL + NAD <-> CO2 + NADH + PYR  (cell)

205. R080
   MAL + NADP <-> CO2 + NADPH + PYR  (cell)

206. R085
   2 FERIC + SLAC <-> 2 FEROC + PYR  (cell)

207. R144
   FEROC + NO3 -> FERIC + NO2  (cell)

208. R145
   3 NADH + NO2 -> 3 NAD + NH3  (cell)

209. R146
   3 NADPH + NO2 -> 3 NADP + NH3  (cell)

210. R148
   O2 + 2 a_2NPRPN <-> 2 ACTN + 2 NO2  (cell)

211. R090
   CO2 + PYR <-> HEDC  (cell)

212. R111
   a_3HB123TC <-> PYR + SUCC  (cell)

213. R116
   PYR + THMPP -> CO2 + a_2_HE_TPP  (cell)

214. R018
   ACAL + THMPP <-> a_2_HE_TPP  (cell)

215. R117
   PYR + a_2_HE_TPP -> ACLAC + THMPP  (cell)

216. R413
   ACLAC + NADPH -> DHMVA + NADP  (cell)

217. R414
   DHMVA -> OIVAL  (cell)

218. R089
   COA + IPPMAL <-> ACCOA + OIVAL  (cell)

219. R101
   COA + MAL <-> ACCOA + GLX  (cell)

220. R162
   ACCOA + ATP + HCO3 -> ADP + MALCOA + PI  (cell)

221. R382
   ACCOA + HSER <-> COA + OAHSER  (cell)

222. R388
   ACCOA + SER <-> ASER + COA  (cell)

223. R389
   ASER + H2S -> AC + CYS  (cell)

224. R396
   ATP + CYS + TRNACYS -> AMP + CYSTRNACYS + PPi  (cell)

225. R597
   ATP + CYS + GLU <-> ADP + GCYS + PI  (cell)

226. R598
   ATP + GCYS + GLY <-> ADP + PI + RGT  (cell)

227. R083
   MTG + RGT <-> LTG  (cell)

228. R084
   LTG -> LAC + RGT  (cell)

229. R595
   H2O2 + 2 RGT <-> OGT  (cell)

230. R596
   RGT -> CYSGLY + GLU  (cell)

231. R594
   CYSGLY -> CYS + GLY  (cell)

232. R678
   CTP + CYS + a_4PPNTO -> CMP + PPi + a_4PPNCYS  (cell)

233. R679
   a_4PPNCYS -> CO2 + a_4PPNTE  (cell)

234. R680
   ATP + a_4PPNTE -> DPCOA + PPi  (cell)

235. R681
   ATP + DPCOA -> ADP + COA  (cell)

236. R814
   CYS + Hxt <->  (cell)

237. R367
   ATP + GLY + TRNAGLY -> AMP + GLYTRNAGLY + PPi  (cell)

238. R495
   GLY + a_4HPACOA <-> COA + a_4HPAGLY  (cell)

239. R508
   GLY + PACOA <-> COA + PACGLY  (cell)

240. R509
   HIPPRT <-> BZ + GLY  (cell)

241. R628
   GLY <-> IGLY  (cell)

242. R826
   GLY + Hxt <->  (cell)

243. R557
   GLU + NAORN <-> NAGLU + ORN  (cell)

244. R558
   CAP + ORN <-> CITR + PI  (cell)

245. R559
   ASP + ATP + CITR <-> AMP + ARGSUCC + PPi  (cell)

246. R560
   ARGSUCC <-> ARG + FUM  (cell)

247. R445
   ARG + SUCCOA -> COA + N2SUCCARG  (cell)

248. R462
   N2SUCCARG -> CO2 + 2 NH3 + SORN  (cell)

249. R446
   ARG + ATP + TRNAARG <-> AMP + ARGTRNAARG + PPi  (cell)

250. R805
   ARG + Hxt <->  (cell)

251. R869
   ORN <-> ARG  (cell)

252. R147
   ASP <-> FUM + NH3  (cell)

253. R497
   AAC + FUM <-> a_4FAAC  (cell)

254. R653
   ASP + FUM -> IASP + SUCC  (cell)

255. R655
   DHAP + IASP -> PI + QA  (cell)

256. R656
   PRPP + QA -> CO2 + NACN + PPi  (cell)

257. R641
   DMB + NACN -> N1_5PADR_DMB + NAC  (cell)

258. R659
   NAC + PRPP -> NACN + PPi  (cell)

259. R657
   NACN -> NACD + PI  (cell)

260. R661
   ATP + NACN -> NAAD + PPi  (cell)

261. R662
   ATP + GLN + NAAD -> AMP + GLU + NAD + PPi  (cell)

262. R588
   CALA + GLU -> GLUBCALA  (cell)

263. R589
   APN + GLU -> GAPN  (cell)

264. R591
   DGLU <-> GLU  (cell)

265. R696
   ATP + DHPT + GLU -> ADP + DHF + PI  (cell)

266. R697
   DHF + NADPH -> NADP + THF  (cell)

267. R714
   NAD + THF <-> DHF + NADH  (cell)

268. R698
   DHF + NADH -> NAD + THF  (cell)

269. R715
   NADP + THF <-> DHF + NADPH  (cell)

270. R699
   DHF + NAD <-> FL + NADH  (cell)

271. R700
   DHF + NADP <-> FL + NADPH  (cell)

272. R701
   FL + NADH -> NAD + THF  (cell)

273. R760
   0.163 COA + 0.159 FAD + 0.274 FMN + 0.405 MK + 0.188 NAD + 0.168 NADP + 0.739 PYRDX + 0.281 THF -> CAV  (cell)

274. R702
   FL + NADPH -> NADP + THF  (cell)

275. R712
   dUMP + METTHF <-> DHF + DTMP  (cell)

276. R311
   ATP + DTMP <-> ADP + DTDP  (cell)

277. R312
   ATP + DTDP <-> ADP + DTTP  (cell)

278. R068
   DTTP + G1P -> DTDPGLU + PPi  (cell)

279. R067
   DTDPGLU <-> DTDPGLAC  (cell)

280. R069
   DTDPGLU -> DTDP4O6DG  (cell)

281. R070
   DTDP4O6DG -> DTDP4ORMNS  (cell)

282. R071
   DTDP4ORMNS + NADPH -> DTDPRMNS + NADP  (cell)

283. R759
   2.794 DTDPRMNS + 0.265 GDPMAN + 2.117 bDGLC -> 2.794 DTDP + EXOPOLYS + 0.265 UDP  (cell)

284. R754
   4.4 ATP + 0.987 dATP + 0.631 dCTP + 0.631 dGTP + 0.987 DTTP -> 4.4 ADP + DNA + 4.4 PI + 3.237 PPi  (cell)

285. R327
   DTMP -> DT + PI  (cell)

286. R320
   DT + PI -> DR1P + TM  (cell)

287. R036
   DR1P <-> DR5P  (cell)

288. R035
   DR5P -> ACAL + G3P  (cell)

289. R016
   ACAL + NAD -> AC + NADH  (cell)

290. R017
   ACAL + NADH <-> ETH + NAD  (cell)

291. R243
   ETHA <-> ACAL + NH3  (cell)

292. R578
   PPAC <-> ACAL + PI  (cell)

293. R203
   G3P + PYR -> CO2 + DX5P  (cell)

294. R204
   DX5P + NADPH -> MDE4P + NADP  (cell)

295. R205
   CTP + MDE4P -> CDPMDE + PPi  (cell)

296. R647
   DX5P + a_3A2OP -> P5P + PI  (cell)

297. R648
   O2 + P5P -> H2O2 + PL5P  (cell)

298. R649
   PL5P -> PI + PL  (cell)

299. R651
   O2 + PYRDX <-> H2O2 + PL  (cell)

300. R652
   NH3 + O2 + PL <-> H2O2 + PDLA  (cell)

301. R537
   G3P + indol <-> IGP  (cell)

302. R535
   IGP + SER -> G3P + TRP  (cell)

303. R512
   ATP + TRNATRP + TRP -> AMP + PPi + TRPTRNATRP  (cell)

304. R859
   Hxt + TRP <->  (cell)

305. R328
   a_5MC <-> NH3 + TM  (cell)

306. R822
   GLU + Hxt <->  (cell)

307. R670
   NAAD <-> AMP + NACN  (cell)

308. R667
   ASP + NAD <-> IASP + NADH  (cell)

309. R668
   ASP + NADP <-> IASP + NADPH  (cell)

310. R781
   SUCC <-> FUM  (cell)

311. R785
   SUCC <-> MAL  (cell)

312. R086
   FAD + MAL -> FADH2 + OA  (cell)

313. R390
   ASER + HO3S2 + RTHIO -> AC + CYS + H2SO3 + OTHIO  (cell)

314. R314
   NADPH + OTHIO -> NADP + RTHIO  (cell)

315. R158
   PAPS + RTHIO -> H2SO3 + OTHIO + PAP  (cell)

316. R160
   PAP -> AMP + PI  (cell)

317. R277
   ADP + RTHIO -> dADP + OTHIO  (cell)

318. R278
   ATP + dADP <-> ADP + dATP  (cell)

319. R284
   ATP + dAMP <-> ADP + dADP  (cell)

320. R281
   GDP + RTHIO -> dGDP + OTHIO  (cell)

321. R267
   ATP + dGMP <-> ADP + dGDP  (cell)

322. R282
   ATP + dGDP <-> ADP + dGTP  (cell)

323. R273
   dGTP -> DG + PPPI  (cell)

324. R266
   dGMP <-> DG + PI  (cell)

325. R142
   ATP + PPi <-> ADP + PPPI  (cell)

326. R733
   ATP + CBA <-> ADCBA + PPPI  (cell)

327. R729
   ADCBA + ATP -> ADCBAP + ADP  (cell)

328. R731
   ADCBAP + GTP -> AGDPCBA + PPi  (cell)

329. R732
   AGDPCBA + ARBZ -> CBCO + GMP  (cell)

330. R734
   ATP + C_I_A <-> CBCO + PPPI  (cell)

331. R264
   GMP -> GSN + PI  (cell)

332. R279
   ATP + GMP <-> ADP + GDP  (cell)

333. R730
   ADCBA + GTP -> ADCBAP + GDP  (cell)

334. R297
   dGTP -> dGMP + PPi  (cell)

335. R309
   CDP + RTHIO -> dCDP + OTHIO  (cell)

336. R310
   ATP + dCDP <-> ADP + dCTP  (cell)

337. R333
   dCTP -> dUTP + NH3  (cell)

338. R321
   ATP + dUDP <-> ADP + dUTP  (cell)

339. R335
   dUTP -> dUMP + PPi  (cell)

340. R318
   dUMP + METTHF -> DHF + DTMP  (cell)

341. R323
   ATP + dUMP <-> ADP + dUDP  (cell)

342. R315
   ATP + dCMP <-> ADP + dCDP  (cell)

343. R322
   RTHIO + UDP -> dUDP + OTHIO  (cell)

344. R391
   ASER + HO3S2 -> AC + SSLCYS  (cell)

345. R583
   ASER + SELD -> AC + SCYS  (cell)

346. R587
   FADH2 + SCYS <-> ALA + FAD + SELD  (cell)

347. R519
   FKYN <-> ALA + FAN  (cell)

348. R521
   HKYN <-> ALA + a_3HAN  (cell)

349. R570
   ALA + a_3OPP <-> PYR + bALA  (cell)

350. R155
   DALA + FAD <-> FADH2 + NH3 + PYR  (cell)

351. R363
   SER <-> NH3 + PYR  (cell)

352. R373
   DSER <-> NH3 + PYR  (cell)

353. R386
   H2S + NH3 + PYR -> CYS  (cell)

354. R397
   DCYS <-> H2S + NH3 + PYR  (cell)

355. R428
   ASPSA + PYR -> DHDP  (cell)

356. R429
   DHDP + NADPH -> NADP + TDHDP  (cell)

357. R431
   SUCCOA + TDHDP -> COA + SAOPIM  (cell)

358. R430
   DHDP + NADH -> NAD + TDHDP  (cell)

359. R458
   HYDROXYAKG <-> GLX + PYR  (cell)

360. R288
   UDGLYCOLATE <-> CO2 + GLX + 2 NH3  (cell)

361. R575
   PYR + a_2AEP <-> ALA + PPAC  (cell)

362. R592
   ALA <-> DALA  (cell)

363. R593
   ATP + 2 DALA -> ADP + ALAALA + PI  (cell)

364. R682
   ALA + CHCOA <-> AONA + CO2 + COA  (cell)

365. R683
   AONA + SAM <-> DANNA + SAMOB  (cell)

366. R684
   ATP + CO2 + DANNA <-> ADP + DTB + PI  (cell)

367. R685
   DTB + S -> BT  (cell)

368. R686
   ATP + BT -> B5AMP + PPi  (cell)

369. R687
   A_C + B5AMP -> AMP + H_C  (cell)

370. R801
   ALA + Hxt <->  (cell)

371. R576
   MCB + PPAC -> VB12 + a_2HPP  (cell)

372. R671
   2 PYR -> ACLAC + CO2  (cell)

373. R738
   CHOR <-> PYR + a_4HB  (cell)

374. R739
   OPP + a_4HB -> PPi + a_3OP4HB  (cell)

375. R674
   ATP + PANT + bALA -> AMP + PNTO + PPi  (cell)

376. R675
   ATP + PNTO -> ADP + a_4PPNTO  (cell)

377. R515
   2 O2 + 2 a_3HAN -> CVN + 2 H2O2  (cell)

378. R420
   ACCOA + OIVAL -> COA + IPPMAL  (cell)

379. R421
   IPPMAL <-> CBHCAP  (cell)

380. R422
   CBHCAP + NAD -> NADH + OICAP  (cell)

381. R423
   OICAP -> CO2 + a_4MOP  (cell)

382. R672
   METTHF + OIVAL -> DHPANT + THF  (cell)

383. R673
   DHPANT + NADPH -> NADP + PANT  (cell)

384. R627
   ATP + THMP <-> ADP + THMPP  (cell)

385. R631
   THMPP <-> PI + THMP  (cell)

386. R416
   OBUT + a_2_HE_TPP -> ABUT + THMPP  (cell)

387. R417
   ABUT + NADPH -> DHMP + NADP  (cell)

388. R418
   DHMP -> a_3MOP  (cell)

389. R746
   SHCHC -> OSB  (cell)

390. R747
   ATP + COA + OSB -> AMP + OSBCOA + PPi  (cell)

391. R748
   OSBCOA -> COA + DHN  (cell)

392. R749
   DHN + OPP -> CO2 + DMK + PPi  (cell)

393. R645
   PHT -> PI + a_4HLT  (cell)

394. R646
   NAD + PHT -> CO2 + NADH + a_3A2OP  (cell)

395. R779
   Hxt -> FUM  (cell)

396. R783
   Hxt -> MAL  (cell)

397. R786
   Hxt -> SLAC  (cell)

398. R787
   Hxt -> SUCC  (cell)

399. R790
   ATP <-> ADP + Hxt + PI  (cell)

400. R792
   <-> Hxt + Na  (cell)

401. R797
   Hxt <-> PI  (cell)

402. R799
   Hxt -> SLF  (cell)

403. R156
   ATP + SLF -> APS + PPi  (cell)

404. R157
   APS + ATP -> ADP + PAPS  (cell)

405. R803
   Hxt -> ALA  (cell)

406. R807
   Hxt -> ARG  (cell)

407. R808
   ASN + Hxt <->  (cell)

408. R810
   Hxt -> ASN  (cell)

409. R347
   ASN -> ASP + NH3  (cell)

410. R299
   ASP + CAP -> CAASP + PI  (cell)

411. R300
   CAASP <-> DOROA  (cell)

412. R344
   ASP + ATP + TRNAASP -> AMP + ASPTRNAASP + PPi  (cell)

413. R346
   ASP + ATP + GLN -> AMP + ASN + GLU + PPi  (cell)

414. R349
   ASP + O2 -> H2O2 + NH3 + OA  (cell)

415. R350
   ASP <-> DASP  (cell)

416. R352
   ASP + ATP -> ADP + BASP  (cell)

417. R353
   BASP + NADPH -> ASPSA + NADP + PI  (cell)

418. R354
   ASPSA + NADH <-> HSER + NAD  (cell)

419. R355
   ASPSA + NADPH <-> HSER + NADP  (cell)

420. R356
   ATP + HSER -> ADP + PHSER  (cell)

421. R357
   PHSER -> PI + THR  (cell)

422. R364
   THR -> NH3 + OBUT  (cell)

423. R365
   ATP + THR + TRNATHR -> AMP + PPi + THRTRNATHR  (cell)

424. R856
   Hxt + THR <->  (cell)

425. R437
   HSER + NAD <-> ASPSA + NADH  (cell)

426. R438
   HSER + NADP <-> ASPSA + NADPH  (cell)

427. R439
   ASPSA + NADP + PI <-> BASP + NADPH  (cell)

428. R870
   HSER + Hxt <->  (cell)

429. R572
   ASP -> CO2 + bALA  (cell)

430. R654
   ASP + O2 -> H2O2 + IASP  (cell)

431. R811
   ASP + Hxt <->  (cell)

432. R813
   Hxt -> ASP  (cell)

433. R816
   Hxt -> CYS  (cell)

434. R817
   Hxt -> DALA  (cell)

435. R818
   Hxt -> DGLU  (cell)

436. R819
   GLN + Hxt <->  (cell)

437. R821
   Hxt -> GLN  (cell)